RHEA:76087: kynurenate(out) + a dicarboxylate(in) = kynurenate(in) + a dicarboxylate(out)

Left side:
- kynurenate (outside): CHEBI:58454; formula C10H6NO3, charge -1; SMILES O=C([O-])c1cc(O)c2ccccc2n1
- a dicarboxylate [dicarboxylic acid dianion] (inside): CHEBI:28965; formula C2O4R, charge -2; SMILES O=C([O-])*C(=O)[O-]
Right side:
- kynurenate (inside): CHEBI:58454; formula C10H6NO3, charge -1; SMILES O=C([O-])c1cc(O)c2ccccc2n1
- a dicarboxylate [dicarboxylic acid dianion] (outside): CHEBI:28965; formula C2O4R, charge -2; SMILES O=C([O-])*C(=O)[O-]
Reaction SMILES (left to right): O=C([O-])C1=NC2=C(C=CC=C2)C(O)=C1.O=C([O-])*C(=O)[O-]>>O=C([O-])C1=NC2=C(C=CC=C2)C(O)=C1.O=C([O-])*C(=O)[O-]
Status: approved, transport across a membrane, chemically balanced.
General form of 1 reaction(s):
- kynurenate(out) + glutarate(in) = kynurenate(in) + glutarate(out) (RHEA:75999)

Enzymes curated in Swiss-Prot (7 proteins, 7 organisms):
- Homo sapiens (Human): SLC22A8, Organic anion transporter 3 (Q8TCC7; experimental; PMID:22108572, PMID:23832370)
- Rattus norvegicus (Rat): Slc22a8, Organic anion transporter 3 (Q9R1U7; experimental; PMID:23832370)
- Macaca fascicularis (Crab-eating macaque) (Cynomolgus monkey): SLC22A8, Organic anion transporter 3 (Q4W8A2; by similarity)
- Mus musculus (Mouse): Slc22a8, Organic anion transporter 3 (O88909; by similarity)
- Oryctolagus cuniculus (Rabbit): SLC22A8, Organic anion transporter 3 (Q8HY24; by similarity)
- Pongo abelii (Sumatran orangutan) (Pongo pygmaeus abelii): SLC22A8, Organic anion transporter 3 (Q5R9C4; by similarity)
- Sus scrofa (Pig): SLC22A8, Organic anion transporter 3 (Q70BM6; by similarity)

Literature: PMID:23832370, PMID:22108572
